EC 2.5.1.133: bacteriochlorophyll a synthase (BRENDA)
Synonyms: bacteriochlorophyll synthase, bchG, BChl synthase, CT1610
MetaCyc pathways: bacteriochlorophyll a biosynthesis; bacteriochlorophyll b biosynthesis

Protein in Cereibacter sphaeroides: studied in [Hitchcock 2016]; bchG (Q9Z5D6) [Kim 2016]
Natural substrates and products in Cereibacter sphaeroides: geranylgeranyl diphosphate + bacteriochlorophyllide a -> geranylgeranyl-bacteriochlorophyllide a + diphosphate [Hitchcock 2016, Kim 2016]
Substrates and products in Cereibacter sphaeroides: no activity with chlorophyllide a [Kim 2016]
KM in Cereibacter sphaeroides: 0.13 mM for bacteriochlorophyllide a (wild type enzyme, pH and temperature not specified in the publication) [Kim 2016]; 0.16 mM for bacteriochlorophyllide a (mutant enzyme F281I, pH and temperature not specified in the publication) [Kim 2016]
Function in Cereibacter sphaeroides: malfunction (the enzyme-deficient mutant of Rhodobacter sphaeroides, BG1 strain, is photosynthetically incompetent. The function can be restored by I44F mutant chlorophyll synthase of Synechocystis sp. PCC 6803) [Kim 2016]
Variants in Cereibacter sphaeroides: F281I (the mutant shows chlorophyll synthase activity. The mutation does not affect the Km value for the original substrate, bacteriochlorophyllide a, but the Km value for the new substrate chlorophyllide a is about 18fold larger than those for the original substrate) [Kim 2016]
Cloning in Cereibacter sphaeroides: expressed in Escherichia coli BL21(DE3) cells [Kim 2016]
Names used in Cereibacter sphaeroides: bchG [Hitchcock 2016, Kim 2016]; BChl synthase [Hitchcock 2016]; bacteriochlorophyll synthase [Kim 2016]

Protein in Rhodobacter capsulatus: studied in [Oster 1997, Biel 1983]
Natural substrates and products in Rhodobacter capsulatus: geranylgeranyl diphosphate + bacteriochlorophyllide a -> geranylgeranyl-bacteriochlorophyllide a + diphosphate [Oster 1997]; no substrate: chlorophyllide a [Oster 1997]; phytyl diphosphate + bacteriochlorophyllide a -> phytyl-bacteriochlorophyllide a + diphosphate (product: enzyme exhibits a marked preference for phytyl diphosphate over geranylgeranyl diphosphate) [Oster 1997]
Function in Rhodobacter capsulatus: physiological function (heterologous expression of the bchG gene product in Escherichia coli confers bacteriochlorophyll a synthase activity. Bacteriochlorophyll a synthase utilizes bacteriochlorophyllide a, but not chlorophyllide a as a substrate) [Oster 1997]
Expression in Rhodobacter capsulatus: down-regulated (atmospheric oxygen tension (20% O2) reduces the expression of Bch genes at least twofold compared with low oxygen tension (2% O2)) [Biel 1983]
Cloning in Rhodobacter capsulatus: expression in Escherichia coli [Oster 1997]
Names used in Rhodobacter capsulatus: bchG [Biel 1983]

Protein in Chlorobaculum tepidum: bchG (H2VFJ6) [Saga 2015]
Substrates and products in Chlorobaculum tepidum: farnesyl diphosphate + bacteriochlorophyllide a -> farnesyl-bacteriochlorophyllide a + diphosphate [Saga 2015]; geranylgeranyl diphosphate + bacteriochlorophyllide a -> geranylgeranyl-bacteriochlorophyllide a + diphosphate [Saga 2015]; no substrates: bacteriochlorophyllide c, chlorophillide a [Saga 2015]
Cloning in Chlorobaculum tepidum: expression in Escherichia coli [Saga 2015]
Names used in Chlorobaculum tepidum: bchG [Saga 2015]; CT1610 [Saga 2015]

Protein in uncultured crenarchaeote: fosmid clone 37F10 containing an archaeal 16S rRNA from a metagenomic library of Pearl River sediment, southern China [Meng 2009]
Substrates and products in uncultured crenarchaeote: geranylgeranyl diphosphate + bacteriochlorophyllide a -> geranylgeranyl-bacteriochlorophyllide a + diphosphate [Meng 2009]; phytyl diphosphate + bacteriochlorophyllide a -> phytyl-bacteriochlorophyllide a + diphosphate [Meng 2009]
Cloning in uncultured crenarchaeote: fosmid clone 37F10 containing an archaeal 16S rRNA gene was screened out from a metagenomic library of Pearl River sediment, southern China. Expression in Escherichia coli [Meng 2009]
Names used in uncultured crenarchaeote: bchG [Meng 2009]

Protein in Chlorobaculum tepidum DSM 12025: bchG (H2VFJ6) [Saga 2015]
Substrates and products in Chlorobaculum tepidum DSM 12025: farnesyl diphosphate + bacteriochlorophyllide a -> farnesyl-bacteriochlorophyllide a + diphosphate [Saga 2015]; geranylgeranyl diphosphate + bacteriochlorophyllide a -> geranylgeranyl-bacteriochlorophyllide a + diphosphate [Saga 2015]; no substrates: bacteriochlorophyllide c, chlorophillide a [Saga 2015]

Protein in Chloroflexus aurantiacus: bchG (Q8GJ51) [Garcia-Gil 2003]
Function in Chloroflexus aurantiacus: physiological function (comparison of BchG gene sequences from Chloroflexus aurantiacus, Chloronema sp., and Roseiflexus castenholzii HL08. All deduced amino acid sequences show a highly conserved region, which includes the motif DRXXD, characteristic of polyprenyltransferases, which is extended to DREVDAINEP for green sulfur bacteria) [Garcia-Gil 2003]
Names used in Chloroflexus aurantiacus: bchG [Garcia-Gil 2003]

Protein in Chloronema sp. 'Little Long Lake': bchG (Q8GJ45) [Garcia-Gil 2003]
Function in Chloronema sp. 'Little Long Lake': physiological function (comparison of BchG gene sequences from Chloroflexus aurantiacus, Chloronema sp., and Roseiflexus castenholzii HL08. All deduced amino acid sequences show a highly conserved region, which includes the motif DRXXD, characteristic of polyprenyltransferases, which is extended to DREVDAINEP for green sulfur bacteria) [Garcia-Gil 2003]
Names used in Chloronema sp. 'Little Long Lake': bchG [Garcia-Gil 2003]

Protein in Roseiflexus castenholzii: bchG (Q8GIW5) [Garcia-Gil 2003]
Function in Roseiflexus castenholzii: physiological function (comparison of BchG gene sequences from Chloroflexus aurantiacus, Chloronema sp., and Roseiflexus castenholzii HL08. All deduced amino acid sequences show a highly conserved region, which includes the motif DRXXD, characteristic of polyprenyltransferases, which is extended to DREVDAINEP for green sulfur bacteria) [Garcia-Gil 2003]
Names used in Roseiflexus castenholzii: bchG [Garcia-Gil 2003]

Protein in Chloronema sp. 'Little Long Lake' Little Long Lake: bchG (Q8GJ45) [Garcia-Gil 2003]

Protein in Roseiflexus castenholzii HL08: bchG (Q8GIW5) [Garcia-Gil 2003]

References:
[Oster 1997] Oster, U.; Bauer, C.E.; Rüdiger, W. Characterization of chlorophyll a and bacteriochlorophyll a synthases by heterologous expression in Escherichia coli (1997), J. Biol. Chem., 272, 9671-9676.
[Garcia-Gil 2003] Garcia-Gil, L.J.; Gich, F.B.; Fuentes-Garcia, X. A comparative study of bchG from green photosynthetic bacteria (2003), Arch. Microbiol., 179, 108-115.
[Saga 2015] Saga, Y.; Hirota, K.; Harada, J.; Tamiaki, H. In vitro enzymatic activities of bacteriochlorophyll a synthase derived from the green sulfur photosynthetic cacterium Chlorobaculum tepidum (2015), Biochemistry, 54, 4998-5005.
[Meng 2009] Meng, J.; Wang, F.; Wang, F.; Zheng, Y.; Peng, X.; Zhou, H.; Xiao, X. An uncultivated crenarchaeota contains functional bacteriochlorophyll a synthase (2009), ISME J., 3, 106-116.
[Biel 1983] Biel, A.J.; Marrs, B.L. Transcriptional regulation of several genes for bacteriochlorophyll biosynthesis in Rhodopseudomonas capsulata in response to oxygen (1983), J. Bacteriol., 156, 686-694.
[Hitchcock 2016] Hitchcock, A.; Jackson, P.J.; Chidgey, J.W.; Dickman, M.J.; Hunter, N.; Canniffe, D.P. Biosynthesis of chlorophyll a in a purple bacterial phototroph and assembly into a plant chlorophyll-protein complex. (2016), ACS Synth. Biol., 5, 948-954. .
[Kim 2016] Kim, E.J.; Kim, H.; Lee, J.K. The photoheterotrophic growth of bacteriochlorophyll synthase-deficient mutant of Rhodobacter sphaeroides is restored by I44F mutant chlorophyll synthase of Synechocystis sp. PCC 6803 (2016), J. Microbiol. Biotechnol., 26, 959-966 .